Organism: Homo sapiens

Complexes listed under this subunit:
- mGluR2-mGluR7 complex: [this subunit], GRM7 [CORUM; PMID 20826542]
- mGluR2-mGluR8 complex: GRM8, [this subunit] [CORUM; PMID 20826542]
- Glutamate receptor 2 complex, metabotropic: [this subunit] x2 [CORUM, PDB; PMID 20826542; PDB:7epb, PDB:4xaq, PDB:4xas, PDB:7mtq, PDB:7epa, PDB:7mtr, PDB:5cni, PDB:5cnj]

Subunit: GRM2